A compound

[Properties]
* Formula: C16H20N2O2
* Exact mass: 272.1525
* Mol weight: 272.3422

[Reactions]
* Tryptophan + Dimethylallyl diphosphate <=> this compound + Diphosphate (R02943, EC 2.5.1.34)
* this compound <=> Elymoclavine (R05088)

This compound is Dimethylallyltryptophan.
KEGG compound C06067
Also called: 4-Dimethylallyltryptophan

[Cross-references]
* CAS: 5017-33-4
* PubChem: 8334
* 3DMET: B05155
* NIKKAJI: J691.322I
